Organism: Homo sapiens
EC: 3.6.4.13
Specific function: Pre-mRNA processing factor involved in disassembly of spliceosomes after the release of mature mRNA (By similarity).

## Pathways
Spliceosome (map03040)

## Associated metabolites
Adenosine triphosphate; Water; ADP; Phosphate

## Gene Ontology
Biological process: RNA splicing; mRNA processing
Cellular component: U12-type spliceosomal complex; nucleolus
Molecular function: ATP-dependent helicase activity; RNA helicase activity; nucleic acid binding; ATP binding

Protein: Putative pre-mRNA-splicing factor ATP-dependent RNA helicase DHX15 (gene DHX15, UniProt O43143, HMDBP11694, locus 4p15.3); also called ATP-dependent RNA helicase #46, DEAH box protein 15